Pathway figure: Liquid Biopsy for Cancer Cachexia: Focus on Muscle-Derived microRNAs
Paper: Liquid Biopsy for Cancer Cachexia: Focus on Muscle-Derived microRNAs. Roberta Belli, et al. Int J Mol Sci. 2021 Aug;22(16):9007. PMC8396502, F3
Candidate Homo sapiens genes, from OCR of the figure and alias matching: IGF1, MIR21, IGF1R, YY1, MIR206, PGC, MTOR, MIR182, BNIP3, ALK
Candidate Mus musculus genes, from OCR of the figure and alias matching: Igf1, Igf1r, Yy1, Mir206, Pgc, Mtor, Mir182, Mir486, Bnip3, Alk

Caption: Schematic representation of miRNAs involved in the regulation of atrophy and protein degradation pathways in skeletal muscle tissue. Insulin-like growth factor 1 (IGF-1) activates the Akt/mTOR signaling pathway, responsible for protein synthesis. Akt inhibits the degradation of proteins by keeping inactive in the cytoplasm transcription factors members of the forkhead box protein O (FoxO) family (FoxO1, FoxO3 and FoxO4), which otherwise migrate in the nucleus and promote the transcription of the E3 ligases (Atrogin1 and MuRF1), responsible for the protein degradation mediated by the system of the ubiquitin proteasome. In the nucleus FoxO3 is also able to promote the transcription of microtubule-associated protein 1A/1B-light chain 3 (LC3) and BCL2 Interacting Protein 3 (BNIP3) which once in the cytoplasm localize on the outer membrane of the mitochondria, promoting mitophagy through the recruitment of the autophagosome. The Akt/mTOR pathway is also able to promote the activation of the factor Yin Yang 1 (YY1) which, associating with peroxisome proliferator activated receptor gamma coactivator 1 alpha (PGC1α), induces mitochondrial biogenesis. Akt activation is inhibited by phosphatase and tensin homolog (PTEN) which inhibits the phosphorylation of PIP2 to PIP3. Several in vitro and in vivo studies have shown that elevated circulating levels of miR-1, miR-133a/b and miR-206 appear to negatively regulate the IGF-1/Akt/mTOR pathway, by targeting positive regulators IGF-1 and IGF1-receptor (IGF-1R) thus promoting muscle wasting. On the contrary, miR-486 and miR-182 promote protein synthesis, by targeting negative regulators of this signaling pathway (PTEN, FoxO1-3). miR-21 and miR-29 contained in the exosomes can penetrate the muscle fiber and activating the TLR7/8 located on the endoplasmic reticulum promoting i) the activation of JNK which induces apoptosis of the muscle fiber and ii) NF-kB which, migrating in the nucleus, promotes the transcription of Atrogin1 and MuRF1, responsible for protein degradation. miR21 and miR29 in skeletal muscle tissue are also able to negatively regulate mitochondrial biogenesis by targeting YY1. Finally, the signaling pathway induced by myostatin activates SMADs (2-3-4) which, by moving to the nucleus, inhibit muscle growth. Dashed arrows indicate the pathways that lead to muscle wasting. Dashed lines indicate the inhibitory function of miRNAs in skeletal muscle tissue. Black arrows indicate the pathways involved in muscle homeostasis.
